G protein complex (CACNA1A, GNB1, GNG2)
Organism: Bos taurus
Source: CORUM 5.0

Subunits:
1. CACNA1A
2. GNB1
3. GNG2